Modes of Hh pathway signaling
Hedgehog pathway as a drug target: Smoothened inhibitors in development. Tara L Lin, et al. Onco Targets Ther. 2012;5:47-58. PMC3325001, F2

Modes of Hh pathway signaling. (A) Type I Hh signaling is activated by specific mutations within pathway genes within tumor cells, resulting in ligand-independent constitutive activation. (B) Type II Hh signaling results from autocrine signaling from tumor cell to tumor cell. (C) Type IIIa activation results from secretion of Hh ligand by tumor cells, resulting in pathway activation in surrounding tumor stroma. (D) Type IIIb Hh signaling results from Hh ligand secretion by tumor stroma, resulting in activation of the pathway within tumor cells themselves.Abbreviation: Hh, Hedgehog.

Automatic matches of the figure's words to Homo sapiens gene names (unchecked): SMO, SUFU, GLI1, PTCH1
